Ectoine biosynthesis in Sphingopyxis alaskensis (strain DSM 13593 / LMG 18877 / RB2256) (Sphingomonas alaskensis)

Class: Amine and polyamine biosynthesis

Sub-pathway: L-ectoine from L-aspartate 4-semialdehyde
Step 3 of 3: L-ectoine synthase, gene ectC (Sala_2951), UniProt Q1GNW6, EC 4.2.1.108
  (2S)-4-acetamido-2-aminobutanoate = L-ectoine + H2O [RHEA:17281]
  Function: Catalyzes the circularization of gamma-N-acetyl-alpha,gamma-diaminobutyric acid (ADABA) to ectoine (1,4,5,6-tetrahydro-2-methyl-4-pyrimidine carboxylic acid), which is an excellent osmoprotectant.
  Evidence for the pathway: by sequence model
